UFC1
Organism: Homo sapiens
Identifier: Q9Y3C8
Protein name: Ubiquitin-fold modifier-conjugating enzyme 1

Regulation collected from pathway and interaction resources:
1. FOXP3 (Forkhead box protein P3) regulates transcription of UFC1 [HTRIdb; PMID 20554955]
2. HIF1A (Hypoxia-inducible factor 1-alpha) regulates transcription of UFC1 [HTRIdb; PMID 19828020]
3. hsa-miR-34a targets the mRNA of UFC1 [ncRDeathDB; PMID 25449213]
4. hsa-miR-34a* targets the mRNA of UFC1 [ncRDeathDB; PMID 25449213]
5. Binding partners, no direction known: CDK5RAP3 [HINT, IntAct, SPIKE; PMID 17353931, 37595036, 17145710]; UFL1 [HINT, IntAct; PMID 32545848, 33961781, 37595036, 38383789]

Intercellular roles and location: intracellular